MNXR160330: Delta 4 desaturase (20:5(5Z,8Z,11Z,14Z,17Z)/22:6(4Z,7Z,10Z,13Z,16Z,19Z))(PC sn-2)

Reaction: Phosphatidylcholine(20:5(5Z,8Z,11Z,14Z,17Z)/22:5(7Z,10Z,13Z,16Z,19Z)) + 2 NADH + 2 Ferricytochrome b5 + O2 = Phosphatidylcholine(20:5(5Z,8Z,11Z,14Z,17Z)/22:6(4Z,7Z,10Z,13Z,16Z,19Z)) + 2 Ferrocytochrome b5 + 2 NAD(+) + 2 H2O
Not balanced or not checked.
Compounds:
- Phosphatidylcholine(20:5(5Z,8Z,11Z,14Z,17Z)/22:5(7Z,10Z,13Z,16Z,19Z)) (MNXM1093806; biggM:pc205n3225n3)
- NADH (MNXM10; chebi:57945), C21H27N7O14P2, charge -2, SMILES NC(=O)C1=CN([C@@H]2O[C@H](COP(=O)([O-])OP(=O)([O-])OC[C@H]3O[C@@H](N4C=NC5=C4N=CN=C5N)[C@H](O)[C@@H]3O)[C@@H](O)[C@H]2O)C=CC1
- Ferricytochrome b5 (MNXM726596; biggM:ficytb5)
- O2 (MNXM735438; chebi:15379), O2, charge 0, SMILES O=O
- Phosphatidylcholine(20:5(5Z,8Z,11Z,14Z,17Z)/22:6(4Z,7Z,10Z,13Z,16Z,19Z)) (MNXM1093807; biggM:pc205n3226n3)
- Ferrocytochrome b5 (MNXM726614; biggM:focytb5)
- NAD(+) (MNXM8; chebi:57540), C21H26N7O14P2, charge -1, SMILES NC(=O)C1=CC=C[N+]([C@@H]2O[C@H](COP(=O)([O-])OP(=O)([O-])OC[C@H]3O[C@@H](N4C=NC5=C4N=CN=C5N)[C@H](O)[C@@H]3O)[C@@H](O)[C@H]2O)=C1
- H2O (WATER; mnx:WATER), H2O, charge 0, SMILES [H]O[H]

The same reaction in each source database:
- BiGG PCD4DS_EPA_DHA_sn2_c (Delta 4 desaturase (20:5(5Z,8Z,11Z,14Z,17Z)/22:6(4Z,7Z,10Z,13Z,16Z,19Z))(PC sn-2)): 2 H2O H2O + 2 Nicotinamide adenine dinucleotide + 2 Ferrocytochrome b5 + Phosphatidylcholine(20:5(5Z,8Z,11Z,14Z,17Z)/22:6(4Z,7Z,10Z,13Z,16Z,19Z)) = 2 Nicotinamide adenine dinucleotide - reduced + O2 O2 + 2 Ferricytochrome b5 + Phosphatidylcholine(20:5(5Z,8Z,11Z,14Z,17Z)/22:5(7Z,10Z,13Z,16Z,19Z))
